EC 2.1.1.119: 10-hydroxydihydrosanguinarine 10-O-methyltransferase

Reaction catalysed:
- 10-hydroxydihydrosanguinarine + S-adenosyl-L-methionine = dihydrochelirubine + S-adenosyl-L-homocysteine + H(+)
Comments:
- Part of the pathway for synthesis of benzophenanthridine alkaloids in plants.
Class: Transferases (EC 2.-.-.-) > Transferring one-carbon groups (EC 2.1.-.-) > Methyltransferases (EC 2.1.1.-)
Rhea reactions: 10-hydroxydihydrosanguinarine + S-adenosyl-L-methionine = dihydrochelirubine + S-adenosyl-L-homocysteine + H(+) (RHEA:18541)
